Pentose phosphate pathway in Chlorobium phaeobacteroides (strain BS1)

Class: Carbohydrate degradation

Sub-pathway: D-glyceraldehyde 3-phosphate and beta-D-fructose 6-phosphate from D-ribose 5-phosphate and D-xylulose 5-phosphate (non-oxidative stage)
Step 2 of 3: Transaldolase, gene tal (Cphamn1_2476), UniProt B3EQ72, EC 2.2.1.2
  D-sedoheptulose 7-phosphate + D-glyceraldehyde 3-phosphate = D-erythrose 4-phosphate + beta-D-fructose 6-phosphate [RHEA:17053]
  Location: Cytoplasm
  Function: Transaldolase involved in the non-oxidative phase in the pentose phosphate pathway. Catalyzes the reversible conversion of sedoheptulose-7-phosphate and D-glyceraldehyde 3-phosphate into erythrose-4-phosphate and beta-D-fructose 6-phosphate. Transaldolase is important for the balance of metabolites in the pentose-phosphate pathway.
  Evidence for the pathway: by sequence model
